Human PDCD2L Is an Export Substrate of CRM1 That Associates with 40S Ribosomal Subunit Precursors.
Source: Biofactoid, through Pathway Commons. Organism: Homo sapiens.
Genes (3): PDCD2L, PRMT3, RPS2
Pathway Commons derived these pairs by rule from the database's reactions. Any PMIDs belong to those reactions, and may not test the pair.

Binary relations derived from the pathway's reactions:
PDCD2L interacts with RPS2 [PMID 26186194, 28514442, 33961781].
PRMT3 interacts with RPS2 [PMID 18573314, 24981860, 25737013, 26186194, 28514442, 32296183 and 1 more].